Organism: Homo sapiens

## Subunits
Adenomatous polyposis coli protein (APC, UniProt P25054). Tumor suppressor. Promotes rapid degradation of CTNNB1 and participates in Wnt signaling as a negative regulator. APC activity is correlated with its phosphorylation state. Activates the GEF activity of SPATA13 and ARHGEF4. Plays a role in hepatocyte growth factor (HGF)-induced cell migration. Required for MMP9 up-regulation via the JNK signaling pathway in colorectal tumor cells. Acts as a mediator of ERBB2-dependent stabilization of microtubules at the cell cortex. It is required for the localization of MACF1 to the cell membrane and this localization of MACF1 is critical for its function in microtubule stabilization.
Axin-1 (AXIN1, UniProt O15169). Component of the beta-catenin destruction complex required for regulating CTNNB1 levels through phosphorylation and ubiquitination, and modulating Wnt-signaling. Controls dorsoventral patterning via two opposing effects; down-regulates CTNNB1 to inhibit the Wnt signaling pathway and ventralize embryos, but also dorsalizes embryos by activating a Wnt-independent JNK signaling pathway. In Wnt signaling, probably facilitates the phosphorylation of CTNNB1 and APC by GSK3B. Likely to function as a tumor suppressor. Facilitates the phosphorylation of TP53 by HIPK2 upon ultraviolet irradiation. Enhances TGF-beta signaling by recruiting the RNF111 E3 ubiquitin ligase and promoting the degradation of inhibitory SMAD7. Also component of the AXIN1-HIPK2-TP53 complex which controls cell growth, apoptosis and development.
Catenin beta-1 (CTNNB1, UniProt P35222). Involved in signal transduction through the Wnt pathway. Nuclear beta-catenin it involved in transcriptional regulation by association with transcription factors of the TCF/LEF family
Glycogen synthase kinase-3 beta (GSK3B, UniProt P49841), EC 2.7.11.26; 2.7.11.1. Participates in the Wnt signaling pathway. Implicated in the hormonal control of several regulatory proteins including glycogen synthase, MYB and the transcription factor JUN. Phosphorylates JUN at sites proximal to its DNA-binding domain, thereby reducing its affinity for DNA. Phosphorylates MUC1 in breast cancer cells, and decreases the interaction of MUC1 with CTNNB1/beta-catenin. Phosphorylates CTNNB1/beta-catenin. Phosphorylates SNAI1

Enzyme or complex: AXIN-APC-betaCatenin-GSK3B complex